Ramipril Action Pathway
Source: PathBank, through Pathway Commons. Organism: Homo sapiens.
Pathway Commons derived these pairs by rule from the database's reactions. Any PMIDs belong to those reactions, and may not test the pair.

Relations between its molecules:
REN catalyses a step that precedes the step catalysed by ACE.
Angiotensin I is consumed under control of ACE.
Angiotensin I is used to produce Ile(5)-angiotensin II.
ramipril is used to produce ramiprilat.
ACE controls production of Ile(5)-angiotensin II.
REN controls production of Angiotensin I.

Genes (2): ACE, REN
Small molecules (4): Angiotensin I; Ile(5)-angiotensin II; ramipril; ramiprilat